Network: Glutathione reduction
KEGG network element N00904, Homo sapiens
Type: Reference

Definition:
GSSG+NADPH -- GSR -> GSH+NADP+

Steps:
(1) GSSG+NADPH (Glutathione disulfide+NADPH) is converted or moved to GSH+NADP+ (Glutathione+NADP+) by GSR.

Metabolites:
Glutathione disulfide (C00127)
NADPH (C00005)
Glutathione (C00051)
NADP+ (C00006)

Genes:
GSR; glutathione-disulfide reductase (GeneID 2936)

Network maps:
Glutathione biosynthesis (nt06026)

Pathways:
Glutathione metabolism (hsa00480)
